Curated chemical-gene interactions, Comparative Toxicogenomics Database
Organism: organism not stated

Interactions in context:
- the compound binds to and results in decreased activity of P2RX7 protein (PMID 21638035)

Compound: 3-(5-(2,3-dichlorophenyl)-1H-tetrazol-1-yl)methylpyridine (MeSH C523668)
